BNR1 (SGD:S000001421)
GO-CAM causal activity model. Organism: Saccharomyces cerevisiae S288C.

Annotated activities:
- BNR1 acts in mitotic actomyosin contractile ring assembly [genetic interaction: PMID 12419188]
- BNR1 acts in regulation of actin cytoskeleton organization (part of cellular hyperosmotic response) [genetic interaction: PMID 17237521]
- BNR1 acts in actin filament bundle assembly [genetic interaction: PMID 23671312]
- BNR1 acts in actin nucleation [direct assay: PMID 30076201]
- BNR1 acts in barbed-end actin filament capping [direct assay: PMID 15923184]
- BNR1 acts in formin-nucleated actin cable assembly [genetic interaction: PMID 11740491]
- BNR1 has profilin binding [direct assay: PMID 15923184]
Other statements:
- BNR1 (active in cytosol (existence starts and ends during response to pheromone triggering conjugation with cellular fusion)) [direct assay: PMID 38656798]
- BNR1 (located in cell division site) [direct assay: PMID 26771880]
- BNR1 (located in cellular bud neck) [direct assay: PMID 38656798]